Organism: Bordetella petrii DSM 12804
Source: RegPrecise 3
Regulator type: Transcription factor
Size: 1 genes in 1 operons
Method: comparative genomics reconstruction; positions are relative to the first gene's start codon

Regulated operons:
Operon PF00892
  Site: TAACTGTCATG-(10)-CAGGCCAGTAA-(15)-AAAGTGTACCG-(0)-GTACTGTACTG at -131 (score 18.8)
  PF00892 (Bpet0646): Permease of the drug/metabolite transporter (DMT) superfamily

Regulon: BAV2922 regulon
Biological process: Metabolite transport
Regulator family: GntR/MocR
Regulator locus tag: Bpet0647
Regulog: BAV2922 - Alcaligenaceae
